Complex: AXIN1-DIXDC1-MAP3K4 complex
Species: Homo sapiens
Database: CORUM
Description: The authors analyzed that Ccd1 uses its coiled-coil domain to interact with MEKK4 and the DIX domain to interact with Axin, forming a ternary complex.
Synonyms: AXIN-MEKK4-CCD1 complex
Functions: JNK cascade; mitogen-activated protein kinase kinase kinase binding
Cell line: HEK293T cells
Purification: anti tag coimmunoprecipitation
Reference: PMID 15262978

Subunits (3):
- DIXDC1 (DIX domain containing 1): Dixin
- AXIN1 (axin 1): Axin-1
- MAP3K4 (mitogen-activated protein kinase kinase kinase 4): Mitogen-activated protein kinase kinase kinase 4
